Pathway: nitrogen metabolism
Organism: Cereibacter sphaeroides (Rhodobacter sphaeroides)

Class: Energy metabolism

Member: Putative glutamate synthase [NADPH] small chain, gene gltD, UniProt O08340, EC 1.4.1.13
  2 L-glutamate + NADP(+) = L-glutamine + 2-oxoglutarate + NADPH + H(+) [RHEA:15501]
  Cofactors: [4Fe-4S] cluster
